glucuronoxylomannan
Homo sapiens, Comparative Toxicogenomics Database, MeSH C027478

Glucuronoxylomannan results in increased expression of protein:
- CD80, CD86, CTLA4 (PMID 12864811)

Glucuronoxylomannan results in increased secretion of protein:
- IL10 (PMID 12864811)

Glucuronoxylomannan results in decreased expression of protein:
- IL12RB2 (PMID 12047756)

Interactions in context:
- glucuronoxylomannan results in decreased secretion of [IL12A protein binds to IL12B protein] (PMID 12864811)
